Pathway figure: Central role of soluble adenylyl cyclase and cAMP in sperm physiology
Paper: Central role of soluble adenylyl cyclase and cAMP in sperm physiology. Mariano G. Buffone, et al. Biochim Biophys Acta. ;1842(0):2610-2620. PMC4262597, Figure 1

Caption: Model of cAMP pathways acting during mammalian sperm capacitation. Two different sources of cAMP orchestrate signaling pathways in the sperm head (A) and in the principal piece (B). In the head, a tmAC increases cAMP levels which act primarily on EPAC, leading to the preparation to undergo the acrosome reaction. In the sperm flagellum, cAMP is increased through the synergic effect of Ca2+ and HCO3 stimulation of sAC. The increased pool of cAMP acts on PKA, as well as on CNG channels and NHE channels. These molecules impact directly on the tyrosine phosphorylation pathway that correlates to sperm capacitation. See text for details.
